Signaling by CTNNB1 phospho-site mutants

Organism: Homo sapiens
Source: Reactome R-HSA-4839743

Part of: Signaling by WNT in cancer
Child pathways:
- CTNNB1 S33 mutants aren't phosphorylated
- CTNNB1 T41 mutants aren't phosphorylated
- CTNNB1 S37 mutants aren't phosphorylated
- CTNNB1 S45 mutants aren't phosphorylated

Mutations in exon 3 of the beta-catenin gene have been identified in a number of human cancers (Morin et al, 1997; Rubinfeld et al, 1997; reviewed in Polakis, 2000; Polakis, 2007). These mutations generally affect serine and threonine residues (S33, S37, T41, S45) that are the sites of phosphorylation by CK1 and GSK3; phosphorylation of these residues is required for the ubiquitin-mediated degradation of beta-catenin. Hence mutation of these phospho-acceptor sites stabilizes beta-catenin, allowing it to accumulate, translocate to the nucleus and activate WNT signaling through association with LEF1/TCF DNA binding partners (Hart et al, 1999; Peifer and Polakis, 2000; Laurent-Puig et al, 2001; reviewed in Saito-Diaz et al, 2013).
References, PMID: 9601641, 9065402, 9065403, 23256519, 10733430, 11375957

Participating genes (sub-pathways included) (15): AMER1, APC, AXIN1, CSNK1A1, CTNNB1, GSK3B, PPP2CA, PPP2CB, PPP2R1A, PPP2R1B, PPP2R5A, PPP2R5B, PPP2R5C, PPP2R5D, PPP2R5E